Cystathionine
Danio rerio, Comparative Toxicogenomics Database, MeSH D003540

Effects on cell and tissue processes:
- [1-Methyl-4-phenyl-1,2,3,6-tetrahydropyridine affects amino acid metabolic process] which results in increased abundance of Cystathionine, in Embryo, Nonmammalian (PMID 38925209)
- nicotinamide-beta-riboside inhibits the reaction [[1-Methyl-4-phenyl-1,2,3,6-tetrahydropyridine affects amino acid metabolic process] which results in increased abundance of Cystathionine], in Embryo, Nonmammalian (PMID 38925209)
- [CNR1 protein affects methionine metabolic process] which results in decreased abundance of Cystathionine, in Liver (PMID 26884397)
